PKC
Rhinella marina, iPTMnet

Note: the organism is that of the substrates

Substrates (phosphorylation sites) (1):
- ATP1A1: S16 (UniProt); T15 (UniProt); PMID 7929106
